Signalling family: VTN signalling
Organism: Homo sapiens
Source: CellChatDB v2

Ligand -> receptor pairs (+ joins subunits):
- VTN -> ITGA8+ITGB1 (ecm-receptor; KEGG: hsa04512)
- VTN -> ITGAV+ITGB1 (ecm-receptor; KEGG: hsa04512)
- VTN -> ITGAV+ITGB3 (ecm-receptor; KEGG: hsa04512)
- VTN -> ITGA2B+ITGB3 (ecm-receptor; KEGG: hsa04512)
- VTN -> ITGAV+ITGB5 (ecm-receptor; KEGG: hsa04512)
- VTN -> ITGAV+ITGB8 (ecm-receptor; KEGG: hsa04512)
- VTN -> PLAUR (ecm-receptor; PMID 29222114)

Ligand-side genes: VTN (Vitronectin)
Receptor genes: ITGA2B (Integrin alpha-IIb); ITGA8 (Integrin alpha-8); ITGAV (Integrin alpha-V); ITGB1 (Integrin beta-1); ITGB3 (Integrin beta-3); ITGB5 (Integrin beta-5); ITGB8 (Integrin beta-8); PLAUR (Urokinase plasminogen activator surface receptor)